Compound: D-Asparagine
KEGG compound C01905

Properties
  Formula: C4H8N2O3
  Exact mass: 132.0535
  Mol weight: 132.12

Classification
  Compounds with biological roles > Peptides > Amino acids > Other amino acids

Cross-references
  CAS: 2058-58-4
  PubChem: 5014
  PDB-CCD: DSG[PDBj]
  NIKKAJI: J9.207J
